Skeletal Muscle
Sarcopenia Map. Organism: Homo sapiens.

Interactions:
1. ursolic acid [muscle] activates AKT1 [muscle] (PMID 33572604)
2. AKT1 [muscle] activates mTORC1 [muscle] (PMID 29740336)
3. AKT1 [muscle] inhibits FoxO (FOXO1) [muscle] (PMID 29740336)
4. mTORC1 [muscle] activates protein synthesis [muscle] (PMID 29740336)
5. mTORC1 [muscle] inhibits autophagy [muscle] (PMID 29740336)
6. FoxO (FOXO1) [muscle] activates ubiquitin proteasome system [muscle] (PMID 29740336)
7. FoxO (FOXO1) [muscle] activates autophagy [muscle] (PMID 29740336)
8. ubiquitin proteasome system [muscle] activates proteolysis [muscle] (PMID 29740336)
9. proteolysis [muscle] activates AAs (BCAAs, Glutamine, Glutamate, asparagine, aspartate) [muscle] (PMID 30360490)
10. palmitate inhibits FNDC5 [muscle] (PMID 27040995)
11. palmitate inhibits FGF21 [muscle] (PMID 27040995)
12. ornithine [muscle] activates GPT_forward [muscle]
13. Alanin [muscle] => Pyruvate [muscle] (catalysed by GPT_forward [muscle]; PMID 30360490, 22871998)
14. Alanin [muscle] => Glutamate [muscle] (catalysed by GPT_forward [muscle]; PMID 30360490, 22871998)
15. Pyruvate [muscle] => Lactate [muscle] (PMID 31545302)
16. Pyruvate [muscle] => ATP [muscle] (PMID 31545302)
17. Pyruvate [muscle] => Acetyl-CoA [muscle] (PMID 29234200)
18. Pyruvate [muscle] => Alanin [muscle] (catalysed by GPT_reverse [muscle]; PMID 31545302)
19. Pyruvate [muscle] => alphaKG [muscle] (catalysed by GPT_reverse [muscle]; PMID 31545302)
20. Pyruvate [muscle] inhibits GPT_forward [muscle]
21. Pyruvate [muscle] activates GPT_reverse [muscle]
22. Lactate [muscle] => Lactate [secreted] (transport; PMID 31545302)
23. ATP [muscle] inhibits AMPK [muscle] (PMID 17210919)
24. ATP [muscle] activates protein synthesis [muscle] (PMID 32731496)
25. ATP [muscle] inhibits oxidative phosphorylation [muscle]
26. ATP [muscle] inhibits glycolysis [muscle]
27. ATP [muscle] inhibits glykogenolysis [muscle]
28. ATP [muscle] activates glykogen synthesis [muscle]
29. AMPK [muscle] activates fatty acid oxidation [muscle] (PMID 30016852)
30. AMPK [muscle] inhibits AKT1 [muscle] (PMID 17210919)
31. AMPK [muscle] activates glycolysis [muscle] (PMID 17210919)
32. Fatty Acids [muscle] => Acetyl-CoA [muscle] (catalysed by fatty acid oxidation [muscle]; PMID 30016852)
33. Acetyl-CoA [muscle] => ATP [muscle] (catalysed by oxidative phosphorylation [muscle]; PMID 27040995)
34. Acetyl-CoA [muscle] inhibits fatty acid oxidation [muscle]
35. Acetyl-CoA [muscle] activates oxidative phosphorylation [muscle]
36. alphaKG [muscle] => ATP [muscle] (catalysed by oxidative phosphorylation [muscle]; PMID 27040995)
37. Glucose [muscle] => Pyruvate [muscle] (catalysed by glycolysis [muscle]; PMID 31545302)
38. Glucose [muscle] => ATP [muscle] (catalysed by glycolysis [muscle]; PMID 31545302)
39. Glycogen [muscle] => Glucose [muscle] (catalysed by glykogenolysis [muscle]; PMID 31545302)
40. Glucose [muscle] inhibits IL6 [muscle] (PMID 30016852)
41. Glucose [muscle] inhibits gluconeogenesis from aas [muscle] (PMID 32731496)
42. Glucose [muscle] inhibits glykogenolysis [muscle]
43. Glucose [muscle] activates glycolysis [muscle]
44. Glucose [muscle] => Glycogen [muscle] (catalysed by glykogen synthesis [muscle])
45. IL6 [muscle] => IL6 [secreted] (transport; PMID 30016852)
46. IL6 [secreted] activates IL6R [muscle] (PMID 29740336)
47. IL6 [secreted] may inhibit TNF [secreted] (PMID 29740336)
48. IL6 [secreted] activates insulin resistance (PMID 30016852)
49. IL6 [secreted] activates ubiquitin proteasome system [muscle] (PMID 32731496)
50. IL6 [secreted] activates JNK [muscle] (PMID 28988574)
51. IL6R [muscle] activates STAT3 [muscle] (PMID 29740336)
52. IL6R [muscle] activates ERK1_2 [muscle] (PMID 30016852)
53. IL6R [muscle] activates AKT1 [muscle] (PMID 30016852)
54. STAT3 [muscle] activates cell proliferation [muscle] (PMID 29740336)
55. STAT3 [muscle] activates mitochondrial desintegrety [muscle] (PMID 30016852)
56. mitochondrial desintegrety [muscle] activates apoptosis [muscle] (PMID 31705444)
57. mitochondrial desintegrety [muscle] activates fatty acid oxidation [muscle] (PMID 30016852)
58. mitochondrial desintegrety [muscle] inhibits oxidative phosphorylation [muscle] (PMID 27040995)
59. mitochondrial desintegrety [muscle] activates FGF21 [secreted] (PMID 30761018)
60. FGF21 [secreted] inhibits insulin resistance (PMID 31705444)
61. FGF21 [secreted] activates PI3K [muscle] (PMID 30761018)
62. insulin resistance inhibits IGF1R [muscle] (PMID 29740336)
63. insulin resistance inhibits INSR [muscle] (PMID 29740336)
64. Glucose [secreted] => Glucose [muscle] (transport; catalysed by SLC2A4 [muscle]; inhibited by insulin resistance; PMID 31034656)
65. IGF1R [muscle] activates IRS1 [muscle] (PMID 29740336)
66. IRS1 [muscle] activates ERK1_2 [muscle] (PMID 29740336)
67. IRS1 [muscle] activates PI3K [muscle] (PMID 29740336)
68. ERK1_2 [muscle] activates cell proliferation [muscle] (PMID 29740336)
69. PIP2 [muscle] => PIP3 [muscle] (catalysed by PI3K [muscle]; PMID 29740336)
70. PIP3 [muscle] activates PDK1 [muscle] (PMID 29740336)
71. PDK1 [muscle] activates AKT1 [muscle] (PMID 29740336)
72. INSR [muscle] activates IRS1 [muscle] (PMID 29740336)
73. INSR [muscle] activates SLC2A4 [muscle] (PMID 31705444)
74. TNF [secreted] activates TNFR [muscle] (PMID 29740336)
75. TNF [secreted] activates NFKB [muscle] (PMID 27040995)
76. TNFR [muscle] activates ROS [muscle] (PMID 29740336)
77. TNFR [muscle] activates mitochondrial desintegrety [muscle] (PMID 30016852)
78. ROS [muscle] activates mitochondrial desintegrety [muscle] (PMID 30016852)
79. ROS [muscle] activates FoxO (FOXO1) [muscle] (PMID 30016852)
80. NFKB [muscle] activates MSTN [muscle] (PMID 29740336)
81. NFKB [muscle] activates ubiquitin proteasome system [muscle] (PMID 29740336)
82. NFKB [muscle] activates PIMs (IL6, TNF, IL1B, IL18, IL17, IL33, IFNG, TGFB1, INFG) (PMID 30016852)
83. NFKB [muscle] activates TRIM63 [muscle] (PMID 30016852)
84. MSTN [muscle] => MSTN [secreted] (transport; PMID 30016852)
85. MSTN [secreted] activates ACVR2 [muscle] (PMID 29740336)
86. MSTN [secreted] inhibits PPARGC1A [muscle] (PMID 30761018)
87. ACVR2 [muscle] activates Smad2/3 [muscle] (PMID 29740336)
88. Smad2/3 [muscle] inhibits AKT1 [muscle] (PMID 29740336)
89. Smad2/3 [muscle] activates ubiquitin proteasome system [muscle] (PMID 29740336)
90. PPARGC1A [muscle] inhibits mitochondrial desintegrety [muscle] (PMID 30016852, 27040995)
91. PPARGC1A [muscle] activates protein synthesis [muscle] (PMID 27040995)
92. PPARGC1A [muscle] activates FNDC5 [muscle] (PMID 27040995)
93. PPARGC1A [muscle] activates METRNL [muscle] (PMID 27040995)
94. PPARGC1A [muscle] inhibits FoxO (FOXO1) [muscle] (PMID 32788088)
95. PIMs (IL6, TNF, IL1B, IL18, IL17, IL33, IFNG, TGFB1, INFG) activates mitochondrial desintegrety [muscle] (PMID 30016852)
96. TRIM63 [muscle] activates autophagy [muscle] (PMID 30016852)
97. TRIM63 [muscle] activates ubiquitin proteasome system [muscle] (PMID 27040995)
98. JNK [muscle] inhibits PI3K [muscle] (PMID 28988574)
99. gluconeogenesis from aas [muscle] activates proteolysis [muscle] (PMID 32731496)
100. Glycogen [muscle] activates glykogenolysis [muscle]
101. Alanin [muscle] => Alanin [secreted] (transport; PMID 31545302)
102. Alanin [muscle] activates GPT_forward [muscle]
103. Alanin [muscle] inhibits GPT_reverse [muscle]
104. alphaKG [muscle] activates oxidative phosphorylation [muscle]
105. Glutamate [muscle] => Glutamine [muscle] (catalysed by GLUL [muscle]; PMID 26626635)
106. Glutamate [muscle] activates GLUL [muscle]
107. Glutamine [muscle] => Glutamine [secreted] (transport; catalysed by glutamine release [muscle]; PMID 30360490)
108. BCAAs (valine, isoleucine, leucine) => BCAAs [muscle] (stimulated by Glutamine [muscle]; PMID 31392488)
109. Glutamine [muscle] activates glutamine release [muscle]
110. Glutamine [muscle] inhibits glutamine uptake [muscle]
111. Glutamine [secreted] => Glutamine [muscle] (transport; catalysed by glutamine uptake [muscle]; PMID 30360490)
112. Glutamine [secreted] activates glutamine uptake [muscle]
113. Glutamine [secreted] inhibits glutamine release [muscle]
114. BCAAs [muscle] => Acetyl-CoA [muscle] (PMID 31392488)
115. BCAAs [muscle] activates mTORC1 [muscle] (PMID 33572604)
116. GLUL [muscle] inhibits BCAAs [muscle] (PMID 31392488)
117. leucine [muscle] activates oxidative phosphorylation [muscle] (PMID 26974417, 23022123)
118. leucine [muscle] activates mTORC1 [muscle] (PMID 17403271)
119. leucine [muscle] inhibits AMPK [muscle] (PMID 18403916)
120. leucine [muscle] activates HMB [muscle]
121. HMB [muscle] activates protein synthesis [muscle] (PMID 33572604)
122. keton bodies (beta-Hydroxybutyrat, acetoacetate) => keton bodies (beta-Hydroxybutyrat, acetoacetate) [muscle] (transport; PMID 27040995)
123. keton bodies (beta-Hydroxybutyrat, acetoacetate) [muscle] inhibits inflammasome [muscle] (PMID 27040995)
124. keton bodies (beta-Hydroxybutyrat, acetoacetate) [muscle] activates protein synthesis [muscle] (PMID 27861911)
125. inflammasome [muscle] activates IL1B (PMID 27040995)
126. IL1B inhibits IRS1 [muscle] (PMID 28988574)
127. IL1B inhibits INS (PMID 28826372)
128. INS activates INSR [muscle] (PMID 29740336)
129. INS activates glutamine uptake [muscle]
130. beta-Hydroxybutyrat [muscle] activates acetoacetate [muscle] (PMID 27861911)
131. acetoacetate [muscle] => Acetyl-CoA [muscle] (PMID 27040995)
132. hyperammonemia inhibits alphaKG [muscle] (PMID 29234200)
133. hyperammonemia activates NFKB [muscle] (PMID 29234200)
134. hyperammonemia activates ROS [muscle] (PMID 29234200)
135. hyperammonemia activates NH4+ [muscle] (PMID 30360490)
136. hyperammonemia activates MSTN [muscle] (PMID 27040995)
137. NH4+ [muscle] activates GLUL [muscle]
138. NH4+ [muscle] activates GPT_forward [muscle]
139. glucocorticoids => glucocorticoids [muscle] (transport; PMID 27040995)
140. glucocorticoids activates glutamine release [muscle]
141. glucocorticoids [muscle] activates ubiquitin proteasome system [muscle] (PMID 31392488)
142. ethanol => ethanol [muscle] (transport; PMID 28462693)
143. ethanol [muscle] inhibits IGF1R [muscle] (PMID 23016132)
144. ethanol [muscle] inhibits IRS1 [muscle] (PMID 23016132)
145. ethanol [muscle] activates MSTN [muscle] (PMID 28462693)
146. ethanol [muscle] activates ubiquitin proteasome system [muscle] (PMID 28462693)
147. bile acid activates FXR [muscle] (PMID 30016852)
148. FXR [muscle] may inhibit insulin resistance (PMID 30016852)
149. aspartate [muscle] activates GLUL [muscle] (PMID 33487256)
150. aspartate [muscle] activates GPT_forward [muscle]
151. amino acids (arginine, ornithine, CPB Products, CPA Products, tyrosine, histidine, phenylalanine, proline, threonine, methionine, cysteine, Glutamine, asparagine, Glutamate, aspartate, 2-Aminohexanedioic acid, 1-methylhistidine, 3-methylhistidine, 2-aminobutanoic acid, hydroxy proline, citrulline, tryptophan) [secreted] activates GH (PMID 18090659)
152. GH activates IGF1 (PMID 18090659)
153. IGF1 activates IGF1R [muscle] (PMID 29740336)
154. IGF1 inhibits MSTN [muscle] (PMID 32731496)
155. IGF1 activates glutamine uptake [muscle]
156. Zn2+ inhibits ROS [muscle] (PMID 26626635)
157. Zn2+ activates GLUL [muscle] (PMID 26626635)
158. Vitamin D activates VDR [muscle] (PMID 31705444)
159. Vitamin D may inhibit TNF [secreted] (PMID 30016852)
160. VDR [muscle] inhibits ROS [muscle] (PMID 31705444)
161. VDR [muscle] activates cell differentiation [muscle] (PMID 28675610)
162. VDR [muscle] activates protein synthesis [muscle] (PMID 28462693)
163. VLDL activates insulin resistance (PMID 31705444)
164. VLDL => Fatty Acids [muscle] (PMID 29357123, 30761018)
165. Fatty Acids [muscle] activates fatty acid oxidation [muscle]
166. Testosterone inhibits insulin resistance (PMID 29740336)
167. Testosterone inhibits MSTN [muscle] (PMID 32731496)
168. Testosterone activates IGF1 (PMID 28462693)
169. Testosterone => Testosterone [muscle] (transport; PMID 27040995)
170. Testosterone activates FST [muscle] (PMID 27040995)
171. FST [muscle] => FST [secreted] (transport; PMID 27040995)
172. FST [secreted] inhibits AMPK [muscle] (PMID 27040995)
173. FST [secreted] inhibits MSTN [secreted] (PMID 19208403)
174. t2d activates insulin resistance (PMID 29740336)
175. t2d activates FNDC5 (PMID 31705444)
176. FNDC5 inhibits MSTN [muscle] (PMID 27040995)
177. FNDC5 inhibits TRIM63 [muscle] (PMID 27040995)
178. FNDC5 inhibits mitochondrial desintegrety [muscle] (PMID 27040995)
179. FNDC5 activates FNDC5 [muscle] (PMID 27040995)
180. SCFA [secreted] activates AMPK [muscle] (PMID 30016852)
181. SCFA [secreted] activates PPARGC1A [muscle] (PMID 30016852)
182. SCFA [secreted] => SCFA [muscle] (PMID 29189738)
183. SCFA [muscle] activates FFAR2 [muscle] (PMID 29189738)
184. SCFA [muscle] activates FFAR3 [muscle] (PMID 29189738)
185. FFAR2 [muscle] activates mitochondrial activity [muscle] (PMID 31319564)
186. FFAR3 [muscle] activates mitochondrial activity [muscle] (PMID 31319564)
187. RETN activates insulin resistance (PMID 33803020)
188. RBP$ activates insulin resistance (PMID 33803020)
189. PUFA [muscle] activates mTORC1 [muscle] (PMID 33487256)
190. PUFA [muscle] inhibits IL6 [secreted] (PMID 33487256)
191. PAMPs activates PRRs (TLR2, TLR4, TLR5, TLR9) [muscle] (PMID 30016852)
192. PRRs (TLR2, TLR4, TLR5, TLR9) [muscle] activates NFKB [muscle] (PMID 30016852)
193. BAIBA activates oxidative phosphorylation [muscle] (PMID 27040995)
194. BAIBA activates IRS1 [muscle] (PMID 27040995)
195. METRNL activates TGFB1 (PMID 27040995)
196. METRNL activates IL10 (PMID 27040995)
197. METRNL activates IL4 (PMID 27040995)
198. METRNL activates IL13 (PMID 27040995)
199. TGFB1 inhibits PPARGC1A [muscle] (PMID 30761018)
200. C1QTNF15 activates PI3K [muscle] (PMID 33447525)
201. LEP inhibits insulin resistance (PMID 30016852)
202. LEP activates glycolysis [muscle] (PMID 30016852)
203. LEP activates FNDC5 [muscle] (PMID 27040995)
204. LEP activates SLC2A4 [muscle] (PMID 27040995)
205. LEP activates fatty acid oxidation [muscle] (PMID 27040995)
206. LEP inhibits MSTN [muscle] (PMID 27040995)
207. LEP inhibits TRIM63 [muscle] (PMID 27040995)
208. LEP inhibits IGF1 (PMID 33447525)
209. IL15 inhibits ubiquitin proteasome system [muscle] (PMID 30761018)
210. IL15 activates SLC2A4 [muscle] (PMID 30761018)
211. Glutamate => Glutamate [muscle] (transport; PMID 30360490)
212. GLP-1 activates SLC2A4 [muscle] (PMID 30016852)
213. GHRL [secreted] activates p38 [muscle] (PMID 30016852)
214. p38 [muscle] inhibits FoxO (FOXO1) [muscle] (PMID 30016852)
215. p38 [muscle] activates PPARGC1A [muscle] (PMID 30016852)
216. Fatty Acids => Fatty Acids [muscle] (transport; PMID 29357123, 30761018)
217. FGL1 activates insulin resistance (PMID 31705444)
218. FFA inhibits GH (PMID 33447525)
219. exercise [muscle] activates PPARGC1A [muscle] (PMID 27040995)
220. exercise [muscle] activates oxidative phosphorylation [muscle] (PMID 27040995)
221. exercise [muscle] activates glycolysis [muscle] (PMID 27040995)
222. exercise [muscle] activates DCN [muscle] (PMID 30761018)
223. exercise [muscle] activates Myokines (BAIBA, FNDC5, FGF21, METRNL, IL6, C1QTNF15) [muscle] (PMID 27040995, 33447525)
224. DCN [muscle] => DCN [secreted] (transport; PMID 30761018)
225. DCN [secreted] inhibits MSTN [secreted] (PMID 30761018)
226. DCN [secreted] inhibits TRIM63 [muscle] (PMID 30761018)
227. DCN [secreted] activates FST [muscle] (PMID 30761018)
228. Myokines (BAIBA, FNDC5, FGF21, METRNL, IL6, C1QTNF15) [muscle] => Myokines (BAIBA, FNDC5, FGF21, METRNL, IL6, C1QTNF15) [secreted] (transport; PMID 27040995, 33447525)
229. EPA activates n-3 PUFAs [muscle] (PMID 30016852)
230. n-3 PUFAs [muscle] activates PPARG [muscle] (PMID 30016852)
231. n-3 PUFAs [muscle] activates sarcolemma ion channels [muscle] (PMID 30016852)
232. n-3 PUFAs [muscle] activates PPARGC1A [muscle] (PMID 30016852)
233. PPARG [muscle] inhibits NFKB [muscle] (PMID 30016852)
234. sarcolemma ion channels [muscle] activates contractility [muscle] (PMID 30016852)
235. DHA activates n-3 PUFAs [muscle] (PMID 30016852)
236. CRP inhibits AKT1 [muscle] (PMID 29130969)
237. CRP activates AMPK [muscle] (PMID 29130969)
238. Anabolic Processes (protein synthesis, cell proliferation, cell differentiation, contractility) [muscle] activates anabolism [muscle]
239. anabolism [muscle] inhibits sarcopenia [muscle] (PMID 29740336)
240. ADIPOQ inhibits insulin resistance (PMID 26626635)
241. TNFSF12 activates NFKB [muscle] (PMID 30016852)
242. LECT2 activates insulin resistance (PMID 31705444)
243. Catabolic Processes (autophagy, proteolysis, apoptosis) [muscle] activates catabolism [muscle] (PMID 29740336)
244. Catabolic Processes (autophagy, proteolysis, apoptosis) [muscle] activates GLUL [muscle] (PMID 30360490)
245. catabolism [muscle] activates sarcopenia [muscle]

Genes: MAPK11, MAPK12, MAPK13, MAPK14, MTOR, RPTOR, TNF, TGFB1, STAT3, SLC2A4, RETN, TLR2, TLR4, TLR5, TLR9, PPARGC1A, PPARG, IL6, IL1B, PDK1, FNDC5, FGF21, METRNL, MSTN, LEP, MAPK8, IRS1, INS, IL4, IL15, IL13, IL10, IGF1, GLUL, GHRL, FOXO1, NR1H4, FST, FGL1, MAPK1, MAPK3, DCN, CRP, AKT1, ADIPOQ, TRIM63, TNFSF12, SMAD2, SMAD3, LECT2, IL18, IL17A, IL33, IFNG

Small molecules and drugs: ursolic acid, palmitate, ornithine, n-3 PUFAs, leucine, beta-Hydroxybutyrat, acetoacetate, glucocorticoids, ethanol, bile acid, aspartate, arginine, alphaKG, Zn2+, Vitamin D, Testosterone, SCFA, ROS, Pyruvate, PUFA, PIP3, PIP2, PAMPs, NH4+, BAIBA, Lactate, HMB, Glycogen, Glutamine, Glutamate, Glucose, Fatty Acids, FFA, EPA, DHA, Alanin, Acetyl-CoA, ATP, BCAAs, asparagine, valine, isoleucine, tryptophan, phenylalanine, methionine, tyrosine, histidine, proline, threonine, cysteine, 2-Aminohexanedioic acid, 1-methylhistidine, 3-methylhistidine, 2-aminobutanoic acid, hydroxy proline, citrulline

Outcomes and processes: ubiquitin proteasome system, oxidative phosphorylation, mitochondrial activity, inflammasome, hyperammonemia, t2d, sarcopenia, insulin resistance, glykogenolysis, glycolysis, gluconeogenesis from aas, fatty acid oxidation, exercise, contractility, anabolism, protein synthesis, cell proliferation, cell differentiation, glykogen synthesis, mitochondrial desintegrety, catabolism, autophagy, proteolysis, apoptosis, glutamine release, glutamine uptake